Pathway: menaquinone biosynthesis
Organism: Cupriavidus pinatubonensis (strain JMP 134 / LMG 1197) (Cupriavidus necator (strain JMP 134))

Class: Quinol/quinone metabolism

Sub-pathway: menaquinol from 1,4-dihydroxy-2-naphthoate
Step 2 of 2: Ubiquinone/menaquinone biosynthesis C-methyltransferase UbiE, gene ubiE (Reut_A0431), UniProt Q475X0, EC 2.1.1.163, 2.1.1.201
  a 2-demethylmenaquinol + S-adenosyl-L-methionine = a menaquinol + S-adenosyl-L-homocysteine + H(+) [RHEA:42640]
  a 2-methoxy-6-(all-trans-polyprenyl)benzene-1,4-diol + S-adenosyl-L-methionine = a 5-methoxy-2-methyl-3-(all-trans-polyprenyl)benzene-1,4-diol + S-adenosyl-L-homocysteine + H(+) [RHEA:28286]
  Evidence for the pathway: by sequence model
